Pathway: putrescine degradation
Organism: Mus saxicola (Elliot's brown spiny mouse) (Rock-loving mouse)

Class: Amine and polyamine degradation

Sub-pathway: N-acetylputrescine from putrescine
Step 1 of 1: Diamine acetyltransferase 1, gene Sat1, UniProt P49431, EC 2.3.1.57
  an alkane-alpha,omega-diamine + acetyl-CoA => an N-acetylalkane-alpha,omega-diamine + CoA + H(+) [RHEA:11116]
  spermidine + acetyl-CoA => N(1)-acetylspermidine + CoA + H(+) [RHEA:28150]
  spermine + acetyl-CoA => N(1)-acetylspermine + CoA + H(+) [RHEA:33099]
  Location: Cytoplasm, cytosol
  Evidence for the pathway: by similarity
